Organism: Homo sapiens
Category: Metabolite Pathway / Metabolic

Compounds and other labels in the diagram
Ethopropazine

Pathway: Ethopropazine Drug Metabolism Pathway (SMP0145318)